Abbreviated pathway for the biosynthesis and turnover of 1-deoxy-sphingoid bases and traditional sphingoid bases
1-Deoxysphingolipids Encountered Exogenously and Made de Novo: Dangerous Mysteries inside an Enigma. Jingjing Duan, et al. J Biol Chem. 2015 Jun 19;290(25):15380-15389. PMC4505451, F3

Abbreviated pathway for the biosynthesis and turnover of 1-deoxy-sphingoid bases and traditional sphingoid bases. This scheme summarizes the steps of de novo biosynthesis of traditional sphingoid bases (sphinganine and sphingosine) in red, as well as their turnover via phosphorylation and cleavage. The carbons from palmitate are shown in blue. The analogous metabolic steps are shown in green, as far as they are thought to occur-for 1-deoxysphinganine (produced from alanine) and 1-(deoxymethyl)sphinganine (produced from glycine, not shown). The dashed line indicates the known N-methylation of sphingoid bases, which might also occur for 1-deoxy-sphingoid bases, but this has not yet been established. For more information, see the text and Ref. .
